SynGO synapse annotation of Vamp4
GO-CAM causal activity model. Organism: Rattus norvegicus.
Rationale: Figure 1: immunofluorescence and EM imaging show VAMP4 is a marker of recycling endosomes in soma and dendrites of hippocampal neurons. Figure 2: shRNA knockdown of VAMP4, but not VAMP2, impairs recycling endosome exocytosis and recycling to the plasma membrane. Figure 5: VAMP4 regulates the recycling of AMPA receptors and its availability for chemical-LTP Authors conclude: "These results show that AMPAR exocytosis depends on VAMP2, and that VAMP4 is necessary for the trafficking of AMPARs to a compartment that undergoes exocytosis after cLTP.". Experimental description: M&M: "Dissociated hippocampal neurons from E18 Sprague-Dawley rat embryos of either sex were prepared as described (Kaech and Banker, 2006)." Plasmids generated in this study have been deposited to Addgene (VAMP4-SEP #174406, VAMP4 KD1 mScarlet shRNA #174407, VAMP4 KD2 mScarlet shRNA #174408).
Gene products: Vamp4

Annotated activities:
1. activity of Vamp4 [RNAi, cell-based assay, confocal microscopy, electron microscopy: PMID 34496238]
   part of: neurotransmitter receptor transport, endosome to postsynaptic membrane (occurs in glutamatergic synapse (part of hippocampal formation)) [PMID 34496238]